Transcription factor: CIITA (class II major histocompatibility complex transactivator)
Species: Homo sapiens
Database: CollecTRI
Content: signed transcription factor to target gene interactions collected from curated and text-mined resources

Activated targets (26):
- CREBBP (CREB binding lysine acetyltransferase): TRRUST (sign from the factor's usual mode); PMID 9858618
- FASLG (Fas ligand): TRRUST (sign from the factor's usual mode); PMID 14563113
- HLA-A (major histocompatibility complex, class I, A): SIGNOR, TRRUST; PMID 10329350
- HLA-B (major histocompatibility complex, class I, B): TRRUST; PMID 11053628
- HLA-C (major histocompatibility complex, class I, C): SIGNOR, TRRUST; PMID 11053628
- HLA-DMA (major histocompatibility complex, class II, DM alpha): SIGNOR, TRRUST; PMID 7495736, 9300700
- HLA-DMB (major histocompatibility complex, class II, DM beta): SIGNOR, TRRUST; PMID 11332992, 11889043, 7495736, 9300700, 9600954
- HLA-DOA (major histocompatibility complex, class II, DO alpha): SIGNOR, TRRUST; PMID 11823510
- HLA-DOB (major histocompatibility complex, class II, DO beta): SIGNOR, TRRUST; PMID 11823510
- HLA-DPB1 (major histocompatibility complex, class II, DP beta 1): SIGNOR, TRRUST; PMID 11889043
- HLA-DQB1 (major histocompatibility complex, class II, DQ beta 1): SIGNOR, TRRUST; PMID 11332992
- HLA-DRA (major histocompatibility complex, class II, DR alpha): SIGNOR, TRRUST; PMID 10886240, 11429551, 11889043, 9300692, 9600954
- HLA-DRB1 (major histocompatibility complex, class II, DR beta 1): SIGNOR, TRRUST; PMID 10886240
- HLA-DRB3 (major histocompatibility complex, class II, DR beta 3): SIGNOR, TRRUST; PMID 10886240
- HLA-DRB4 (major histocompatibility complex, class II, DR beta 4): SIGNOR, TRRUST; PMID 10886240
- HLA-DRB5 (major histocompatibility complex, class II, DR beta 5): SIGNOR, TRRUST; PMID 10886240
- HLA-E (major histocompatibility complex, class I, E): SIGNOR; PMID 11137213
- HLA-F (major histocompatibility complex, class I, F): SIGNOR, TRRUST; PMID 11137213
- HLA-G (major histocompatibility complex, class I, G): SIGNOR, TRRUST (sign from the factor's usual mode); PMID 11137218
- IRF1 (interferon regulatory factor 1): TRRUST (sign from the factor's usual mode); PMID 12052885, 15950283
- IRF2 (interferon regulatory factor 2): TRRUST (sign from the factor's usual mode); PMID 15950283
- PLXNA1 (plexin A1): TRRUST (sign from the factor's usual mode); PMID 15814328
- PSMC5 (proteasome 26S subunit, ATPase 5): TRRUST; PMID 22771340
- RAB4B (RAB4B, member RAS oncogene family): TRRUST (sign from the factor's usual mode); PMID 17175541
- SLC26A3 (solute carrier family 26 member 3): TRRUST (sign from the factor's usual mode); PMID 9300700
- STAT1 (signal transducer and activator of transcription 1): TRRUST (sign from the factor's usual mode); PMID 12052885

Repressed targets (6):
- COL1A1 (collagen type I alpha 1 chain): TRRUST; PMID 16439692
- COL1A2 (collagen type I alpha 2 chain): TRRUST; PMID 15247294, 16439692
- IL4 (interleukin 4): SIGNOR, TRRUST; PMID 10946277, 17645498
- MMP9 (matrix metallopeptidase 9): TRRUST; PMID 15247301
- SIRT1 (sirtuin 1): TRRUST; PMID 22064865
- S100A4 (S100 calcium binding protein A4): SIGNOR, TRRUST; PMID 17143014
